CKM: pathway-derived functional interactions
Reactome functional interaction network. Organism: Homo sapiens.

CKM is functionally linked, without direction, to [same complex] CKB.